# 6-Hydroxymethyl-7,8-dihydropterin diphosphate
KEGG compound C04807
Also called: (7,8-Dihydropterin-6-yl)methyl diphosphate; 2-Amino-7,8-dihydro-4-hydroxy-6-(diphosphooxymethyl)pteridine; 2-Amino-4-hydroxy-6-hydroxymethyl-7,8-dihydropteridine diphosphate; 7,8-Dihydropterin pyrophosphate

[Properties]
Formula: C7H11N5O8P2
Exact mass: 355.0083
Mol weight: 355.14

[Reactions]
6-Hydroxymethyl-7,8-dihydropterin diphosphate + 4-Aminobenzoate <=> Diphosphate + Dihydropteroate (R03067, EC 2.5.1.15)
ATP + 6-(Hydroxymethyl)-7,8-dihydropterin <=> AMP + 6-Hydroxymethyl-7,8-dihydropterin diphosphate (R03503, EC 2.7.6.3)
6-Hydroxymethyl-7,8-dihydropterin diphosphate + 4-(beta-D-Ribofuranosyl)aniline 5'-phosphate <=> N-[(7,8-Dihydropterin-6-yl)methyl]-4-(beta-D-ribofuranosyl)aniline 5'-phosphate + Diphosphate (R10339, EC 2.5.1.105)

[Pathways]
Folate biosynthesis (map00790)
Metabolic pathways (map01100)
Biosynthesis of cofactors (map01240)

[Modules]
Tetrahydrofolate biosynthesis, GTP => THF (M00126)
Tetrahydrofolate biosynthesis, mediated by ribA and trpF, GTP => THF (M00840)
Tetrahydrofolate biosynthesis, mediated by PTPS, GTP => THF (M00841)

[Cross-references]
PubChem: 7369
PDB-CCD: 2PH[PDBj]
NIKKAJI: J843.576F
